SynGO synapse annotation of Rims1
GO-CAM causal activity model. Organism: Mus musculus.
Rationale: RIM1/RIM2 double knockout cultures have a reduction in the size of the sucrose pool at inhibitory synapses, demonstrating a role for RIM proteins in vesicle priming (fig 1c). This is mediated by activation of Munc13 through the Zinc finger domain (figures 3,4 5 and 6). Due to the strong homology between RIM1 and RIM2, both proteins are assumed to be redundant in this process. Action potential mediated pool measurements have confirmed a role in priming at the calyx of Held (Han et.al. 2011), and sucrose pool measurements in cultured neurons have confirmed this role at excitatory synapses (Kaeser et.al. 2011).. Experimental description: High-density hippocampal cultures were prepared from newborn mice and infected with lentiviruses as described (Kaeser et al., 2009).
Gene products: Rims1

Annotated activities:
1. activity of Rims1 [cell-based assay, knockout, patch-clamp recording: PMID 21262469]
   part of: synaptic vesicle priming (occurs in GABA-ergic synapse (part of hippocampal formation)) [PMID 21262469]
2. activity of Rims1 [cell-based assay, knockout, patch-clamp recording: PMID 21262469]
   part of: synaptic vesicle priming (occurs in glutamatergic synapse (part of hippocampal formation)) [PMID 21262469]